Pathway figure: Network comprised of the IRs affecting ecdysone synthesis
Paper: Reconstruction of Metabolic–Protein Interaction Integrated Network of Eriocheir sinensis and Analysis of Ecdysone Synthesis. Tong Hao, et al. Genes (Basel). 2024 Apr;15(4). PMC11049885, F2
Candidate Homo sapiens genes, from OCR of the figure and alias matching: ONECUT1, DAO, CDK4, AKR1B1, UPF2, HBB, FAM114A1, FDX2, HBG2, TH, TP63, UBA3, HBG1, MAOB, MYOC, SOAT1, DPAGT1, ALDH3B1, NAB2, ALG14, EBP, DHCR24, PIK3R1, SC5D, SHANK3, BST2, CYP51A1, SREBF2, ALDH3A2, VKORC1, GFRA2, RPN1, ATP6V1H, SEC24B, ENO3, MAPK7, PIGN, MED20, PPP2R1B, CLIP1, PIGK, HTT, MED18, PPP1CC, SSNA1, CSNK1D, MRPL32, HAUS1, CEP78, ZFC3H1, NINL, MRPL44, ITM2C

Caption: The network comprised of the IRs affecting ecdysone synthesis. Yellow nodes represent reactions in ecdysone synthesis pathway, red nodes represent other reactions, and blue nodes represent proteins
